Events in order:
1. Molecular initiating event: Binding to ACE2 [molecular level]
2. Key event: Downregulation, ACE2 [cellular level]
3. Key event: Angiotensin (1-7) levels diminished [molecular level]
4. Key event: Angiotensin II degradation reduced [molecular level]
5. Key event: Induced, Angiotensin (Ang) II accumulation [tissue level]
6. Key event: Hyperactivation of ACE/Ang-II/AT1R axis [molecular level]
7. Key event: ADAM17 expression induction [cellular level]
8. Key event: ACE2 increased shedding [molecular level]
9. Adverse outcome: Heart failure [organ level]

Name: ACE2 downregulation following SARS-CoV-2 infection triggers dysregulation of RAAS and can lead to heart failure.
Adverse outcome pathway 427, AOP-Wiki. Short name: Downregulation of ACE2 causes multi-factorial heart injury and heart failure.

Evidence for chemical initiation (Binding to ACE2):
Receptor recognition is an essential determinant of molecular level in this AOP. ACE2 was reported as an entry receptor for SARS-CoV-2. The viral entry process is mediated by the envelope-embedded surface-located spike (S) glycoprotein. Jun Lan and Walls, A.C et al (Nature 581, 215–220; Cell 180, 281–292) demonstrated a critical initial step of infection at the molecular level from the interaction of ACE2 and S protein. ACE2 has shown that receptor binding affinity to S protein is nM range. To elucidate the interaction between the SARS-CoV-2 RBD and ACE2 at a higher resolution, they also determined the structure of the SARS-CoV-2 RBD–ACE2 complex using X-ray crystallography. The expression and distribution of the ACE2 in human body may indicate the potential infection of SARS-CoV-2. Through the developed single-cell RNA sequencing (scRNA-Seq) technique and single-cell transcriptomes based on the public database, researchers analyzed the ACE2 RNA expression profile at single-cell resolution. High ACE2 expression was identified in type II alveolar cells (Zou, X. et al. Front. Med.2020)
SARS-CoV-2 belongs to the Coronaviridae family, which includes evolutionary related enveloped (+) strand RNA viruses of vertebrates, such as seasonal common coronaviruses, SARS-CoV and CoV-NL63, SARS-CoV (Kim Young Jun et al)
Human viruses strains | Genus | Major cell receptor | First report | Animal reservoir | Intermediate host | Pathology | Diagnostic test | Evidence
HCoV-NL63 | Alphacoronavirus | ACE2 | 2004 | Bat | Unknown | Mild respiratory tract illness | RT-PCR, IF, ELISA, WB | Strong
SARS-CoV | Betacoronavirus | ACE2 | 2003 | Bat | Pangolin | Severe acute respiratory syndrome | RT-PCR, IF, ELISA, WB | Strong
SARS-CoV-2 | Betacoronavirus | ACE2 | 2020 | Bat | Pangolin | Severe acute respiratory syndrome | RT-PCR, IF, ELISA, WB | Strong